Organism: Bos taurus
Source: Phospho.ELM

Substrates and sites (2):
- P29473: Y83 VKNWELGSITYDTLCAQSQQD; PMID 16123043
- ANXA2 (annexin A2): Y24 EGDHSTPPSAYGSVKAYTNFD; PMID 2415974

Kinase or kinase group: SRC (SRC proto-oncogene, non-receptor tyrosine kinase)
